Possible Homo sapiens genes, matched automatically to the figure's text: STAG1, TERT, SLC7A11, ARID1A, PIK3IP1, ANXA1, MSH2, MTOR, ATR, HDAC6, EZH2, HDAC2, YES1
Possible Mus musculus genes, matched automatically to the figure's text: Stag1, Tert, Slc7a11, Arid1a, Pik3ip1, Anxa1, Msh2, Mtor, Atr, Hdac6, Ezh2, Hdac2, Yes1

Caption: ARID1A’s functions (in black): transcriptional regulation (chromatin accessibility, epigenetic mark placement, RNAPII pausing regulation), PI3K/AKT/mTOR pathway regulation, cell-cycle regulation (p53 deacetylation through HDAC6), DNA repair: Homologous repair (HR) (RPA and RAD51 loading, ATR interaction, and activation), non-homologous end joining (NHEJ) (Ku70/Ku80 interaction), nucleotide excision repair (NER) (XPA interaction), miss match repair (MSS) (MSH2 interaction), Telomere regulation (STAG1 maintenance, TERT downregulation), oxidative stress repression (though SLC7A11 maintenance). ARID1A’s possible therapeutic options (in blue): cisplatin, PD-L1, PARP, ATR, YES1, BET (BRD2), HDAC6, HDAC2, EZH2, PI3K, AKT inhibitors, mTOR, MAPK inhibitors, ROS inducers. The figure was generated using Servier Medical Art, provided by Servier, licensed under a Creative Commons Attribution 3.0 unported license.
Paper: The Emerging Role of Chromatin Remodeling Complexes in Ovarian Cancer. Ieva Vaicekauskaitė, et al. Int J Mol Sci. 2022 Nov;23(22):13670. PMC9697406, F1
Pathway figure: Emerging Role of Chromatin Remodeling Complexes in Ovarian Cancer
